# FARSB
Organism: Homo sapiens

Complexes listed under this subunit:
1. Phenylalanyl-tRNA synthetase: FARSB x8, FARSA x8 [Compleat, ComplexPortal, PDB, SIGNOR, hu.MAP; PMID 14755292, 5473188, 20223217; PDB:3l4g]